flagellar synthesis regulator FleN MotR (fleN, PA1454); also called motR

Organism: Pseudomonas aeruginosa PAO1
Location: Cytoplasmic Membrane
Specific function: ATP binding